A biochemical reaction

Equation:
(S)-2-Methylbutanoyl-CoA + Enzyme N6-(dihydrolipoyl)lysine <=> CoA + [Dihydrolipoyllysine-residue (2-methylpropanoyl)transferase] S-(2-methylbutanoyl)dihydrolipoyllysine

Compounds:
CoA (C00010, C21H36N7O16P3S)
Enzyme N6-(dihydrolipoyl)lysine (C15973, C8H16NOS2R)
[Dihydrolipoyllysine-residue (2-methylpropanoyl)transferase] S-(2-methylbutanoyl)dihydrolipoyllysine (C15979, C13H24NO2S2R)
(S)-2-Methylbutanoyl-CoA (C15980, C26H44N7O17P3S)

Substrate-product pairs:
CoA / (S)-2-Methylbutanoyl-CoA (RC00004)
Enzyme N6-(dihydrolipoyl)lysine / [Dihydrolipoyllysine-residue (2-methylpropanoyl)transferase] S-(2-methylbutanoyl)dihydrolipoyllysine (RC00004)
[Dihydrolipoyllysine-residue (2-methylpropanoyl)transferase] S-(2-methylbutanoyl)dihydrolipoyllysine / (S)-2-Methylbutanoyl-CoA (RC02870)

Pathways:
Valine, leucine and isoleucine degradation (map00280)
Lipoic acid metabolism (map00785)
Metabolic pathways (map01100)
Biosynthesis of secondary metabolites (map01110)

This reaction is (S)-2-methylbutanoyl-CoA:enzyme N6-(dihydrolipoyl)lysine S-(2-methylbutanoyl)transferase.
KEGG reaction R03174

Enzymes:
dihydrolipoyllysine-residue (2-methylpropanoyl)transferase (EC 2.3.1.168)

Orthologs:
2-oxoisovalerate dehydrogenase E2 component (dihydrolipoyl transacylase) (DBT, bkdB, K09699): human DBT; Arabidopsis BCE2

Comment:
3-methyl-2-oxobutanoate dehydrogenase complexes:3-methyl-2-oxobutanoate dehydrogenase
a part of multi-step reaction (see R04225+R03174+R07618, possibly identical to R03171)
following after R04225
